Module: Calicheamicin biosynthesis, calicheamicinone => calicheamicin
KEGG module M00833
Class: Pathway modules > Biosynthesis of terpenoids and polyketides > Enediyne biosynthesis

Reaction steps:
(1) Malonyl-CoA => Orsellinate-[acp]. Acetyl-CoA + 3 Malonyl-CoA + Acyl-carrier protein <=> Orsellinate-[acp] + 4 CoA + 3 CO2 + H2O (R11412, EC 2.3.1.-); catalysed by orsellinic acid synthase (calO5, K21254).
(2) Orsellinate-[acp] => 2-Methoxyorsellinate-[acp]. S-Adenosyl-L-methionine + Orsellinate-[acp] <=> S-Adenosyl-L-homocysteine + 2-Methoxyorsellinate-[acp] (R11413, EC 2.1.1.-); catalysed by orsellinic acid C2-O-methyltransferase (calO6, K21255).
(3) 2-Methoxyorsellinate-[acp] => 5-Iodo-2-methoxyorsellinate-[acp]. 2-Methoxyorsellinate-[acp] + Iodide <=> 5-Iodo-2-methoxyorsellinate-[acp] (R11414); catalysed by flavin-dependent halogenase (calO3, K21256).
(4) 5-Iodo-2-methoxyorsellinate-[acp] => 3-Hydroxy-5-iodo-2-methoxyorsellinate-[acp]. 5-Iodo-2-methoxyorsellinate-[acp] <=> 3-Hydroxy-5-iodo-2-methoxyorsellinate-[acp] (R11415, EC 1.14.-.-); catalysed by orsellenic acid P450 oxidase (calO2, K21257).
(5) 3-Hydroxy-5-iodo-2-methoxyorsellinate-[acp] => 5-Iodo-2,3-dimethoxyorsellinate-[acp]. S-Adenosyl-L-methionine + 3-Hydroxy-5-iodo-2-methoxyorsellinate-[acp] <=> S-Adenosyl-L-homocysteine + 5-Iodo-2,3-dimethoxyorsellinate-[acp] (R11416, EC 2.1.1.-); catalysed by orsellinic acid C3-O-methyltransferase (calO1, K21258).
(6) New starting compound: Calicheamicinone => Calicheamicin T0. dTDP-4-hydroxyamino-4,6-dideoxy-alpha-D-glucose + Calicheamicinone <=> dTDP + Calicheamicin T0 (R11417, EC 2.4.1.-); catalysed by calicheamicinone 4-hydroxyamino-4,6-dideoxy-alpha-D-glucosyltransferase (calG3, K21259).
(7) Calicheamicin T0 => 4-Deoxy-4-thio-alpha-D-digitoxosyl-calicheamicin T0. dTDP-4-deoxy-4-thio-alpha-D-digitoxose + Calicheamicin T0 <=> dTDP + 4-Deoxy-4-thio-alpha-D-digitoxosyl-calicheamicin T0 (R11418, EC 2.4.1.-); catalysed by calicheamicin 4-deoxy-4-thio-alpha-D-digitoxosyltransferase (calG2, K21260).
(8) 4-Deoxy-4-thio-alpha-D-digitoxosyl-calicheamicin T0 + 5-Iodo-2,3-dimethoxyorsellinate-[acp] => Calicheamicin PsAg. 4-Deoxy-4-thio-alpha-D-digitoxosyl-calicheamicin T0 + 5-Iodo-2,3-dimethoxyorsellinate-[acp] <=> Calicheamicin PsAg + Acyl-carrier protein (R11419); catalysed by acyltransferase (calO4, K21261).
(9) Calicheamicin PsAg => Calicheamicin alpha1(I). dTDP-4-ethylamino-3-O-methyl-2,4-dideoxy-L-threo-pentopyranose + Calicheamicin PsAg <=> dTDP + Calicheamicin alpha1(I) (R11420, EC 2.4.2.-); catalysed by calicheamicin aminopentosyltransferase (calG4, K21262).
(10) Calicheamicin alpha1(I) => Calicheamicin gamma(1)I. dTDP-3-O-methyl-beta-L-rhamnose + Calicheamicin alpha1(I) <=> dTDP + Calicheamicin gamma(1)I (R11422, EC 2.4.1.-); catalysed by calicheamicin 3'-O-methyl-rhamnosyltransferase (calG1, K21263).
(11) From the product of step 8: Calicheamicin PsAg => Calicheamicin alpha3(I). dTDP-3-O-methyl-beta-L-rhamnose + Calicheamicin PsAg <=> dTDP + Calicheamicin alpha3(I) (R11423, EC 2.4.1.-); catalysed by calicheamicin 3'-O-methyl-rhamnosyltransferase (calG1, K21263).
(12) Calicheamicin alpha3(I) => Calicheamicin gamma(1)I. dTDP-4-ethylamino-3-O-methyl-2,4-dideoxy-L-threo-pentopyranose + Calicheamicin alpha3(I) <=> dTDP + Calicheamicin gamma(1)I (R11421, EC 2.4.2.-); catalysed by calicheamicin aminopentosyltransferase (calG4, K21262).

Required orthologs, block by block:
(1) orsellinic acid synthase (calO5, K21254)
(2) orsellinic acid C2-O-methyltransferase (calO6, K21255)
(3) flavin-dependent halogenase (calO3, K21256)
(4) orsellenic acid P450 oxidase (calO2, K21257)
(5) orsellinic acid C3-O-methyltransferase (calO1, K21258)
(6) calicheamicinone 4-hydroxyamino-4,6-dideoxy-alpha-D-glucosyltransferase (calG3, K21259)
(7) calicheamicin 4-deoxy-4-thio-alpha-D-digitoxosyltransferase (calG2, K21260)
(8) acyltransferase (calO4, K21261)
(9) calicheamicin aminopentosyltransferase (calG4, K21262)
(10) calicheamicin 3'-O-methyl-rhamnosyltransferase (calG1, K21263)

Logical definition:
K21254 K21255 K21256 K21257 K21258 K21259 K21260 K21261 K21262 K21263

Organisms with the complete set:
1 genomes: Bacteria 1
Including Salinispora arenicola

Pathways:
Biosynthesis of enediyne antibiotics (map01059)
Metabolic pathways (map01100)
Biosynthesis of secondary metabolites (map01110)
